Organisms with evidence: Agrobacterium fabrum str. C58, Pseudomonas syringae
Source: MetaCyc
The source copy stores no step order; order and directions below are inferred from shared metabolites.

Reactions in order:
1. β-D-galacturonate + NAD+ => D-galactaro-1,5-lactone + NADH + H+ (EC 1.1.1.203)
   enzyme: D-galacturonate dehydrogenase [Agrobacterium tumefaciens], encoded by udh (Atu3143)
   enzyme: D-galacturonate dehydrogenase [Pseudomonas syringae], encoded by udh (PSPTO_1053); inhibited by NADH (competitive), adenine, AMP, ADP, cyclic-AMP, NADPH, adenosine, N-ethylmaleimide, Hg2+, ATP, p-chloromercuribenzoate
2. D-galactaro-1,5-lactone + H2O => galactarate + H+ (EC 3.1.1.M28)
   enzyme: D-galactaro-1,5-lactonase, gene not recorded

Genes (1): udh

Pathway name: D-galacturonate degradation III

Identifier: PWY-8391
Pathway class: D-Galacturonate Degradation
Expected taxonomic range: Comamonadaceae; Burkholderiaceae; Pseudomonadaceae
Key reactions: D-glucuronate dehydrogenase
